Reaction: picolinate (MNXM12691) + H(+) (MNXM1) + H2O (WATER) = 2-aminomuconate 6-semialdehyde (MNXM1371250)
Mass and charge balanced.

The same reaction in each source database:
- BiGG: H+ + H2O H2O + Picolinic acid; pyridine-2-carboxylic acid = 2-Aminomuconate 6-semialdehyde
- KEGG: 2-Aminomuconate semialdehyde <=> Picolinic acid + H2O
- ModelSEED: 2-Aminomuconate semialdehyde = H2O + H+ + Picolinic acid
- VMH: 2-aminomuconate 6-semialdehyde(1-) => Water + h + Picolinic acid

Names: RE0549; RXN-10723.c

Source identifiers: BiGG RE0549C, KEGG R11022, ModelSEED rxn21080, VMH RE0549C
MetaNetX MNXR195554
